MNXR196603: sphingosine kinase

Reaction: a sphingoid 1-phosphate + ADP = a sphingoid base + ATP
Not balanced or not checked.
Compounds:
- a sphingoid 1-phosphate (MNXM12950; chebi:76941), C3H8NO5P*, charge -1, SMILES [*][C@@H](O)[C@@H]([NH3+])COP(=O)([O-])[O-]
- ADP (MNXM40333; chebi:456216), C10H12N5O10P2, charge -3, SMILES NC1=NC=NC2=C1N=CN2[C@@H]1O[C@H](COP(=O)([O-])OP(=O)([O-])[O-])[C@@H](O)[C@H]1O
- a sphingoid base (MNXM1364422; chebi:84410), C3H9NO2*, charge 1, SMILES [*][C@@H](O)[C@@H]([NH3+])CO
- ATP (MNXM3; chebi:30616), C10H12N5O13P3, charge -4, SMILES NC1=NC=NC2=C1N=CN2[C@@H]1O[C@H](COP(=O)([O-])OP(=O)([O-])OP(=O)([O-])[O-])[C@@H](O)[C@H]1O
EC numbers: 2.7.1.91 (sphingosine kinase)

The same reaction in each source database:
- Rhea 51496: a sphingoid base + ATP = a sphingoid 1-phosphate + ADP + H(+)
